# CpG-binding protein (gene CXXC1, UniProt Q5EA28, BMDBP02333)

Organism: Bos taurus
Type: enzyme
General function: Involved in DNA binding
Specific function: Transcriptional activator that exhibits a unique DNA binding specificity for CpG unmethylated motifs with a preference for CpGG.

## Associated metabolites
Zinc